# ACTN4-HDAC4 complex

Organism: Homo sapiens
Source: CORUM
Cell line: HeLa cells, Hek293 cells
Purification: coimmunoprecipitation; gst pull down; western blot
Reference: PMID 16980305

Class II HDACs can be subdivided into class IIa that includes HDAC4, -5, -7, and -9. Alpha-actinin 4 was found to be class IIa HDAC-interacting protein. It interacts with HDAC4 and HDAC5 but not HDAC1 (PMID: 16980305). A splice variant of alpha-actinin 4 is predominantly localized in the nucleus, a pattern distinct from the full-length alpha-actinin 4, which is primarily distributed in the cytoplasm and plasma membrane (PMID: 16980305).

Subunits (2):
- ACTN4 (actinin alpha 4): Alpha-actinin-4
- HDAC4 (histone deacetylase 4): Histone deacetylase 4

Functions: histone deacetylase activity; histone deacetylase binding; alpha-actinin binding
Disease: Mutations of alpha-actinin 4 are linked to familial focal segmental glomerulosclerosis and deletion of alpha-actinin 4 in mice causes severe glomerular disease. Overexpression and mutations of ACTN4 are linked to human cancers and kidney diseases, respectively (PMID: 16980305).
